Pathway figure: N-acetylcysteine regulates dental follicle stem cell osteogenesis and alveolar bone repair via ROS scavenging
Paper: N-acetylcysteine regulates dental follicle stem cell osteogenesis and alveolar bone repair via ROS scavenging. Zhaosong Meng, et al. Stem Cell Res Ther. 2022;13:466. PMC9461171, F6
Text mining of the figure suggests these Homo sapiens genes: XK, NLRP1, PIK3R1, PIK3R2, ARHGEF7, CBFA2T2, PPP1R13B, PPP1R12C, PIK3CA, PIK3CB, PIK3CD, PIK3CG, PIK3R3, PIK3R4, PIK3R5, PIK3R6, CUX1, SART3, AKT1, AKT2, AKT3

Caption: Schematic diagram of the proposed mechanism. NAC triggered PI3K/AKT signaling pathway that resulted in the reduction of ROS, leading to the enhancement of DFSC properties, NAC-treated DFSCs or NAC facilitated alveolar bone repair in the tooth extraction socket, created with BioRender.com
